Pathway: L-homocysteine biosynthesis
Organism: Leptospira borgpetersenii serovar Hardjo-bovis (strain L550)

Class: Amino-acid biosynthesis

Sub-pathway: L-homocysteine from S-adenosyl-L-homocysteine
Step 1 of 1: Adenosylhomocysteinase, gene ahcY (LBL_4105), UniProt Q04WX0, EC 3.13.2.1
  S-adenosyl-L-homocysteine + H2O = L-homocysteine + adenosine [RHEA:21708]
  Cofactors: NAD(+)
  Location: Cytoplasm
  Evidence for the pathway: by sequence model
